MNXR164427: reaction in the MetaNetX namespace

Reaction: 2-trans-(+)-abscisic aldehyde (MNXM163156) + a reduced flavin (MNXM728238) + O2 (MNXM735438) = 2-trans-(+)-abscisate (MNXM725932) + an oxidized flavin (MNXM729100) + H2O (WATER)
Not balanced or not checked.

The same reaction in each source database:
- MetaCyc RXN-19715: (+)-trans-abscisic aldehyde + dioxygen + a reduced [NADPH-hemoprotein reductase] => 2-trans-abscisate + H2O + an oxidized [NADPH-hemoprotein reductase] + H+
